Organism: Homo sapiens

Complexes listed under this subunit:
1. [this subunit] x2 [PDB; PDB:9hjc, PDB:3s4y]

Subunit: TPK1